A biochemical reaction

## Equation
UDP-2-acetamido-2,6-dideoxy-beta-L-talose + NADP+ <=> UDP-2-acetamido-2,6-dideoxy-beta-L-arabino-hexos-4-ulose + NADPH + H+

## Compounds
  NADPH (C00005, C21H30N7O17P3)
  NADP+ (C00006, C21H29N7O17P3)
  H+ (C00080, H)
  UDP-2-acetamido-2,6-dideoxy-beta-L-arabino-hexos-4-ulose (C19823, C17H25N3O16P2)
  UDP-2-acetamido-2,6-dideoxy-beta-L-talose (C20768, C17H27N3O16P2)

## Substrate-product pairs
  NADPH / NADP+ (RC00001)
  UDP-2-acetamido-2,6-dideoxy-beta-L-arabino-hexos-4-ulose / UDP-2-acetamido-2,6-dideoxy-beta-L-talose (RC00182)

The reaction described above: UDP-2-acetamido-2,6-dideoxy-L-talose:NADP+ oxidoreductase
KEGG reaction R10665

## Enzymes
  UDP-2-acetamido-2,6-beta-L-arabino-hexul-4-ose reductase (EC 1.1.1.367)

## Comment
  two-step reaction (see R12553+R12552)

## Cross-references
  RHEA: 30838
